Peptidoglycan biosynthesis in Burkholderia mallei (strain ATCC 23344)

Class: Cell wall biogenesis

Member: D-alanine--D-alanine ligase, gene ddl (BMA2549), UniProt Q62GS9, EC 6.3.2.4
  2 D-alanine + ATP = D-alanyl-D-alanine + ADP + phosphate + H(+) [RHEA:11224]
  Cofactors: Mg(2+), Mn(2+)
  Location: Cytoplasm
  Evidence for the pathway: by sequence model
Member: Phospho-N-acetylmuramoyl-pentapeptide-transferase, gene mraY (BMA2554), UniProt Q62GS4, EC 2.7.8.13
  UDP-N-acetyl-alpha-D-muramoyl-L-alanyl-gamma-D-glutamyl-meso-2,6-diaminopimeloyl-D-alanyl-D-alanine + di-trans,octa-cis-undecaprenyl phosphate = di-trans,octa-cis-undecaprenyl diphospho-N-acetyl-alpha-D-muramoyl-L-alanyl-D-glutamyl-meso-2,6-diaminopimeloyl-D-alanyl-D-alanine + UMP [RHEA:28386]
  Cofactors: Mg(2+)
  Location: Cell inner membrane; Multi-pass membrane protein
  Evidence for the pathway: by sequence model
Member: Biosynthetic peptidoglycan transglycosylase, gene mtgA (BMA2493), UniProt Q3V7M0, EC 2.4.99.28
  [GlcNAc-(1->4)-Mur2Ac(oyl-L-Ala-gamma-D-Glu-L-Lys-D-Ala-D-Ala)](n)-di-trans,octa-cis-undecaprenyl diphosphate + beta-D-GlcNAc-(1->4)-Mur2Ac(oyl-L-Ala-gamma-D-Glu-L-Lys-D-Ala-D-Ala)-di-trans,octa-cis-undecaprenyl diphosphate = [GlcNAc-(1->4)-Mur2Ac(oyl-L-Ala-gamma-D-Glu-L-Lys-D-Ala-D-Ala)](n+1)-di-trans,octa-cis-undecaprenyl diphosphate + di-trans,octa-cis-undecaprenyl diphosphate + H(+) [RHEA:23708]
  Location: Cell inner membrane; Single-pass membrane protein
  Evidence for the pathway: by sequence model
Member: UDP-N-acetylglucosamine 1-carboxyvinyltransferase, gene murA (BMA2716), UniProt Q62GD7, EC 2.5.1.7
  phosphoenolpyruvate + UDP-N-acetyl-alpha-D-glucosamine = UDP-N-acetyl-3-O-(1-carboxyvinyl)-alpha-D-glucosamine + phosphate [RHEA:18681]
  Location: Cytoplasm
  Function: Cell wall formation. Adds enolpyruvyl to UDP-N-acetylglucosamine.
  Evidence for the pathway: by sequence model
Member: UDP-N-acetylenolpyruvoylglucosamine reductase, gene murB (BMA0374), UniProt Q62M77, EC 1.3.1.98
  UDP-N-acetyl-alpha-D-muramate + NADP(+) = UDP-N-acetyl-3-O-(1-carboxyvinyl)-alpha-D-glucosamine + NADPH + H(+) [RHEA:12248]
  Cofactors: FAD
  Location: Cytoplasm
  Function: Cell wall formation.
  Evidence for the pathway: by sequence model
Member: UDP-N-acetylmuramate--L-alanine ligase, gene murC (BMA2550), UniProt Q62GS8, EC 6.3.2.8
  UDP-N-acetyl-alpha-D-muramate + L-alanine + ATP = UDP-N-acetyl-alpha-D-muramoyl-L-alanine + ADP + phosphate + H(+) [RHEA:23372]
  Location: Cytoplasm
  Function: Cell wall formation.
  Evidence for the pathway: by sequence model
Member: UDP-N-acetylmuramoylalanine--D-glutamate ligase, gene murD (BMA2553), UniProt Q62GS5, EC 6.3.2.9
  UDP-N-acetyl-alpha-D-muramoyl-L-alanine + D-glutamate + ATP = UDP-N-acetyl-alpha-D-muramoyl-L-alanyl-D-glutamate + ADP + phosphate + H(+) [RHEA:16429]
  Location: Cytoplasm
  Evidence for the pathway: by sequence model
Member: UDP-N-acetylglucosamine--N-acetylmuramyl-(pentapeptide) pyrophosphoryl-undecaprenol N-acetylglucosamine transferase, gene murG (BMA2551), UniProt Q62GS7, EC 2.4.1.227
  di-trans,octa-cis-undecaprenyl diphospho-N-acetyl-alpha-D-muramoyl-L-alanyl-D-glutamyl-meso-2,6-diaminopimeloyl-D-alanyl-D-alanine + UDP-N-acetyl-alpha-D-glucosamine = di-trans,octa-cis-undecaprenyl diphospho-[N-acetyl-alpha-D-glucosaminyl-(1->4)]-N-acetyl-alpha-D-muramoyl-L-alanyl-D-glutamyl-meso-2,6-diaminopimeloyl-D-alanyl-D-alanine + UDP + H(+) [RHEA:31227]
  Location: Cell inner membrane; Peripheral membrane protein; Cytoplasmic side
  Function: Cell wall formation. Catalyzes the transfer of a GlcNAc subunit on undecaprenyl-pyrophosphoryl-MurNAc-pentapeptide (lipid intermediate I) to form undecaprenyl-pyrophosphoryl-MurNAc-(pentapeptide)GlcNAc (lipid intermediate II).
  Evidence for the pathway: by sequence model
